NPAS4 (neuronal PAS domain protein 4)
Signalling relations curated in SPIKE. Organism: Homo sapiens.

- Interacts with: BMAL1 [PMID 14701734]; ARNT [PMID 14701734]